# PdxR regulon

Organism: Listeria monocytogenes EGD-e
Source: RegPrecise 3
Regulator type: Transcription factor
Size: 3 genes in 2 operons
Method: comparative genomics reconstruction; positions are relative to the first gene's start codon

Regulated operons:
Operon pdxR
  Site: AATTGGATG-(10)-CATCCAATT at -48 (score 10.4)
  pdxR (lmo2100): Predicted transcriptional regulator of pyridoxine metabolism, GntR family
Operon pdxS-pdxT
  Site: AATTGGATG-(10)-CATCCAATT at -105 (score 10.4)
  pdxS (lmo2101): Pyridoxine biosynthesis glutamine amidotransferase, synthase subunit (EC 2.4.2.-)
  pdxT (lmo2102): Pyridoxine biosynthesis glutamine amidotransferase, glutaminase subunit (EC 2.4.2.-)

Biological process: Pyridoxine biosynthesis
Effector: Pyridoxal-5-phosphate
Regulator family: GntR/MocR
Regulator locus tag: lmo2100
Regulog: PdxR - Listeriaceae
